Organism: Homo sapiens

Regulation collected from pathway and interaction resources:
1. LHFPL5 (LHFPL tetraspan subfamily member 5 protein) activates [this complex] [SIGNOR; PMID 23217710]

Intercellular roles and location: ion channel, plasma membrane, transmembrane, transporter

Target: PIEZO1+PIEZO2+TMC1+TMC2
Identifier: complex of Q8TDI7_Q8TDI8_Q92508_Q9H5I5